AKT2 (v-akt murine thymoma viral oncogene homolog 2)
Signalling relations curated in SPIKE. Organism: Homo sapiens.

- Member of: Akt (family)
- Upstream: MIR184 inhibits (-) AKT2. Luciferase activity assay [Foley 2010, PMID 20409325]
- Upstream: DNA-PK activates (+) AKT2 by phosphorylation [Boehme 2008, PMID 18505846]
- Upstream: TWIST1 activates (+) AKT2 by transcription regulation [Cheng 2007, PMID 17332325]
- Upstream: TWIST1 regulates (effect not stated) AKT2 by transcription regulation [Cheng 2007, PMID 17332325]
- Downstream: AKT2 inhibits (-) CDKN1A by phosphorylation [Xia 2011, PMID 21933447]
- Downstream: AKT2 activates (+) CDKN1A by phosphorylation. p21 is a major target in the differential effects of Akt isoforms, with endogenous Akt2 and not Akt1 binding p21 in the nucleus and increasing its level. Accordingly, Akt2 knockdown cells, and not Akt1 knockdown cells, showed reduced levels of p21 [Xia 2011, PMID 21933447] [Heron-Milhavet 2006, PMID 16982699]
- Downstream: AKT2 activates (+) CHUK by phosphorylation [Ozes 1999, PMID 10485710]
- Interacts with: GSK3B (Y2H) [PMID 17145710]; CASP3 [PMID 17544405]; TCL1A (Y2H) [PMID 11707444]; CDC37 (Y2H) [PMID 17145710]; MYH13 [PMID 10082674]; CHUK [PMID 12048203]; SLC2A4 [PMID 11500317]; SETDB1 (Y2H) [PMID 17577629]